# cdc10 regulon

Organism: Schizosaccharomyces pombe
Source: Gene Ontology annotations (PomBase)

Activated targets (79):
- cdt2 (SPAC17H9.19c), WD repeat protein Cdt2: target of RNA polymerase II cis-regulatory region sequence-specific DNA binding, high-throughput direct assay, PMID 40015273; target of DNA-binding transcription activator activity, RNA polymerase II-specific, mutant phenotype, PMID 12871901; target of DNA-binding transcription activator activity, RNA polymerase II-specific, experiment, PMID 19714215
- psc3 (SPAC17H9.20), mitotic cohesin complex non-SMC subunit Psc3: target of RNA polymerase II cis-regulatory region sequence-specific DNA binding, high-throughput direct assay, PMID 40015273; target of DNA-binding transcription activator activity, RNA polymerase II-specific, experiment, PMID 19714215
- rho1 (SPAC1F7.04), Rho family GTPase Rho1: target of RNA polymerase II cis-regulatory region sequence-specific DNA binding, high-throughput direct assay, PMID 40015273; target of DNA-binding transcription activator activity, RNA polymerase II-specific, experiment, PMID 19714215
- cdc22 (SPAC1F7.05), ribonucleoside reductase large subunit Cdc22: target of RNA polymerase II cis-regulatory region sequence-specific DNA binding, high-throughput direct assay, PMID 40015273; target of DNA-binding transcription activator activity, RNA polymerase II-specific, experiment, PMID 14648198; target of DNA-binding transcription activator activity, RNA polymerase II-specific, experiment, PMID 19714215; target of DNA-binding transcription activator activity, RNA polymerase II-specific, experiment, during or as part of mitotic G1 phase, PMID 9755169
- mfm2 (SPAC513.03), M-factor precursor Mfm2: target of RNA polymerase II cis-regulatory region sequence-specific DNA binding, high-throughput direct assay, PMID 40015273; target of DNA-binding transcription activator activity, RNA polymerase II-specific, experiment, PMID 19714215
- SPOM_SPAC513.04 (SPAC513.04), uncharacterized protein: target of RNA polymerase II cis-regulatory region sequence-specific DNA binding, high-throughput direct assay, PMID 40015273; target of DNA-binding transcription activator activity, RNA polymerase II-specific, experiment, PMID 19714215
- ams1 (SPAC513.05), alpha-mannosidase: target of RNA polymerase II cis-regulatory region sequence-specific DNA binding, high-throughput direct assay, PMID 40015273; target of DNA-binding transcription activator activity, RNA polymerase II-specific, experiment, PMID 19714215
- tos4 (SPAP14E8.02), transcription factor: target of RNA polymerase II cis-regulatory region sequence-specific DNA binding, high-throughput direct assay, PMID 40015273; target of DNA-binding transcription activator activity, RNA polymerase II-specific, experiment, PMID 19714215
- mei3 (SPBC119.04), meiosis inducing protein Mei3;protein Mei3: target of RNA polymerase II cis-regulatory region sequence-specific DNA binding, high-throughput direct assay, PMID 40015273; target of DNA-binding transcription activator activity, RNA polymerase II-specific, experiment, PMID 19714215
- mef1 (SPBC1306.01c), mitochondrial translation elongation factor G: target of RNA polymerase II cis-regulatory region sequence-specific DNA binding, high-throughput direct assay, PMID 40015273; target of DNA-binding transcription activator activity, RNA polymerase II-specific, experiment, PMID 19714215
- trm734 (SPBC1306.02), protein Trm734: target of RNA polymerase II cis-regulatory region sequence-specific DNA binding, high-throughput direct assay, PMID 40015273; target of DNA-binding transcription activator activity, RNA polymerase II-specific, experiment, PMID 19714215
- rev1 (SPBC1347.01c), deoxycytidyl transferase Rev1: target of RNA polymerase II cis-regulatory region sequence-specific DNA binding, high-throughput direct assay, PMID 40015273; target of DNA-binding transcription activator activity, RNA polymerase II-specific, experiment, PMID 19714215
- ani1 (SPBC1347.02), FKBP-type peptidyl-prolyl cis-trans isomerase: target of RNA polymerase II cis-regulatory region sequence-specific DNA binding, high-throughput direct assay, PMID 40015273; target of DNA-binding transcription activator activity, RNA polymerase II-specific, experiment, PMID 19714215
- cdc18 (SPBC14C8.07c), MCM loader: target of RNA polymerase II cis-regulatory region sequence-specific DNA binding, high-throughput direct assay, PMID 40015273; target of DNA-binding transcription activator activity, RNA polymerase II-specific, experiment, PMID 19714215; target of DNA-binding transcription activator activity, RNA polymerase II-specific, mutant phenotype, PMID 7916658; target of DNA-binding transcription activator activity, RNA polymerase II-specific, experiment, during or as part of mitotic G1 phase, PMID 9755169
- mrpl24 (SPBC14C8.10), mitochondrial 54S ribosomal protein bL28m: target of RNA polymerase II cis-regulatory region sequence-specific DNA binding, high-throughput direct assay, PMID 40015273; target of DNA-binding transcription activator activity, RNA polymerase II-specific, experiment, PMID 19714215
- SPOM_SPBC1778.03C (SPBC1778.03c), NADH pyrophosphatase: target of RNA polymerase II cis-regulatory region sequence-specific DNA binding, high-throughput direct assay, PMID 40015273; target of DNA-binding transcription activator activity, RNA polymerase II-specific, experiment, PMID 19714215
- spo6 (SPBC1778.04), Spo4-Spo6 kinase complex regulatory subunit Spo6: target of RNA polymerase II cis-regulatory region sequence-specific DNA binding, high-throughput direct assay, PMID 40015273; target of DNA-binding transcription activator activity, RNA polymerase II-specific, experiment, PMID 19714215
- suc22 (SPBC25D12.04), ribonucleotide reductase small subunit Suc22: target of RNA polymerase II cis-regulatory region sequence-specific DNA binding, high-throughput direct assay, PMID 40015273; target of DNA-binding transcription activator activity, RNA polymerase II-specific, experiment, PMID 19714215
- ppk25 (SPBC32C12.03c), serine/threonine protein kinase Ppk25: target of RNA polymerase II cis-regulatory region sequence-specific DNA binding, high-throughput direct assay, PMID 40015273; target of DNA-binding transcription activator activity, RNA polymerase II-specific, experiment, PMID 19714215
- cdc10 (SPBC336.12c), DNA-binding transcription factor, MBF transcription factor complex subunit Cdc10: target of RNA polymerase II cis-regulatory region sequence-specific DNA binding, high-throughput direct assay, PMID 40015273; target of DNA-binding transcription activator activity, RNA polymerase II-specific, experiment, PMID 19714215
- fes1 (SPBC3B9.01), Hsp70 nucleotide exchange factor: target of RNA polymerase II cis-regulatory region sequence-specific DNA binding, high-throughput direct assay, PMID 40015273; target of DNA-binding transcription activator activity, RNA polymerase II-specific, experiment, PMID 19714215
- wpl1 (SPBC428.17c), WAPL family protein: target of RNA polymerase II cis-regulatory region sequence-specific DNA binding, high-throughput direct assay, PMID 40015273; target of DNA-binding transcription activator activity, RNA polymerase II-specific, experiment, PMID 19714215
- cdt1 (SPBC428.18), DNA replication licensing factor Cdt1: target of RNA polymerase II cis-regulatory region sequence-specific DNA binding, high-throughput direct assay, PMID 40015273; target of DNA-binding transcription activator activity, RNA polymerase II-specific, experiment, PMID 19714215; target of DNA-binding transcription activator activity, RNA polymerase II-specific, mutant phenotype, PMID 8313888; target of DNA-binding transcription activator activity, RNA polymerase II-specific, experiment, during or as part of mitotic G1 phase, PMID 9755169
- egt2 (SPBC660.12c), ergothioneine biosynthesis methyltransferase Egt2: target of RNA polymerase II cis-regulatory region sequence-specific DNA binding, high-throughput direct assay, PMID 40015273; target of DNA-binding transcription activator activity, RNA polymerase II-specific, experiment, PMID 19714215
- ssb1 (SPBC660.13c), DNA replication factor A subunit Ssb1: target of RNA polymerase II cis-regulatory region sequence-specific DNA binding, high-throughput direct assay, PMID 40015273; target of DNA-binding transcription activator activity, RNA polymerase II-specific, experiment, PMID 19714215
- mik1 (SPBC660.14), M phase inhibitor protein kinase Mik1: target of RNA polymerase II cis-regulatory region sequence-specific DNA binding, high-throughput direct assay, PMID 40015273; target of DNA-binding transcription activator activity, RNA polymerase II-specific, mutant phenotype, PMID 18662996; target of DNA-binding transcription activator activity, RNA polymerase II-specific, experiment, PMID 19714215
- ste6 (SPCC1442.01), RasGEF Ste6: target of RNA polymerase II cis-regulatory region sequence-specific DNA binding, high-throughput direct assay, PMID 40015273; target of DNA-binding transcription activator activity, RNA polymerase II-specific, experiment, PMID 19714215
- ptl1 (SPCC1450.16c), triacylglycerol lipase Ptl1: target of RNA polymerase II cis-regulatory region sequence-specific DNA binding, high-throughput direct assay, PMID 40015273; target of DNA-binding transcription activator activity, RNA polymerase II-specific, experiment, PMID 19714215
- kpa1 (SPCC553.07c), DinB-like DNA repair polymerase kappa: target of RNA polymerase II cis-regulatory region sequence-specific DNA binding, high-throughput direct assay, PMID 40015273; target of DNA-binding transcription activator activity, RNA polymerase II-specific, experiment, PMID 19714215
- SPOM_SPCC63.13 (SPCC63.13), DNAJ (Hsp40) chaperone family protein: target of RNA polymerase II cis-regulatory region sequence-specific DNA binding, high-throughput direct assay, PMID 40015273; target of DNA-binding transcription activator activity, RNA polymerase II-specific, experiment, PMID 19714215
- eis1 (SPCC63.14), eisosome assembly protein Eis1: target of RNA polymerase II cis-regulatory region sequence-specific DNA binding, high-throughput direct assay, PMID 40015273; target of DNA-binding transcription activator activity, RNA polymerase II-specific, experiment, PMID 19714215
- SPOM_SPCC70.08C (SPCC70.08c), methyltransferase: target of RNA polymerase II cis-regulatory region sequence-specific DNA binding, high-throughput direct assay, PMID 40015273; target of DNA-binding transcription activator activity, RNA polymerase II-specific, experiment, PMID 19714215
- mug9 (SPCC70.09c), protein mug9: target of RNA polymerase II cis-regulatory region sequence-specific DNA binding, high-throughput direct assay, PMID 40015273; target of DNA-binding transcription activator activity, RNA polymerase II-specific, experiment, PMID 19714215
- SPOM_SPCC70.10 (SPCC70.10), uncharacterized protein: target of RNA polymerase II cis-regulatory region sequence-specific DNA binding, high-throughput direct assay, PMID 40015273; target of DNA-binding transcription activator activity, RNA polymerase II-specific, experiment, PMID 19714215
- SPOM_SPCPB1C11.02 (SPCPB1C11.02), amino-acid permease: target of RNA polymerase II cis-regulatory region sequence-specific DNA binding, high-throughput direct assay, PMID 40015273; target of DNA-binding transcription activator activity, RNA polymerase II-specific, experiment, PMID 19714215
- cig2 (SPAPB2B4.03), G1/S-specific B-type cyclin Cig2: target of DNA-binding transcription activator activity, RNA polymerase II-specific, mutant phenotype, PMID 11781565; target of DNA-binding transcription activator activity, RNA polymerase II-specific, experiment, PMID 19714215; target of DNA-binding transcription activator activity, RNA polymerase II-specific, mutant phenotype, PMID 8657126
- rec8 (SPBC29A10.14), meiotic cohesin complex kleisin subunit Rec8: target of DNA-binding transcription activator activity, RNA polymerase II-specific, experiment, PMID 14648198
- rec11 (SPCC4E9.01c), meiotic cohesin complex STAG protein Rec11: target of DNA-binding transcription activator activity, RNA polymerase II-specific, experiment, PMID 14648198
- pds5 (SPAC110.02), sister chromatid cohesion factor Pds5: target of DNA-binding transcription activator activity, RNA polymerase II-specific, experiment, PMID 19714215
- pss1 (SPAC110.04c), heat shock protein Pss1: target of DNA-binding transcription activator activity, RNA polymerase II-specific, experiment, PMID 19714215
- map1 (SPAC11E3.06), DNA-binding transcription factor, MADS-box Map1: target of DNA-binding transcription activator activity, RNA polymerase II-specific, experiment, PMID 19714215
- vma4 (SPAC11E3.07), V-type ATPase V1 subunit E: target of DNA-binding transcription activator activity, RNA polymerase II-specific, experiment, PMID 19714215
- srw1 (SPAC144.13c), substrate-specific mitotic G1 APC coactivator Srw1/Ste9: target of DNA-binding transcription activator activity, RNA polymerase II-specific, experiment, PMID 19714215
- klp8 (SPAC144.14), kinesin-like protein Klp8: target of DNA-binding transcription activator activity, RNA polymerase II-specific, experiment, PMID 19714215
- mdm10 (SPAC17H9.17c), Mdm10/Mdm12/Mmm1 complex subunit Mdm10: target of DNA-binding transcription activator activity, RNA polymerase II-specific, experiment, PMID 19714215
- SPOM_SPAC17H9.18C (SPAC17H9.18c), uncharacterized protein: target of DNA-binding transcription activator activity, RNA polymerase II-specific, experiment, PMID 19714215
- spt6 (SPAC1F7.01c), transcription elongation factor Spt6: target of DNA-binding transcription activator activity, RNA polymerase II-specific, experiment, PMID 19714215
- hsp3105 (SPAC1F7.06), ThiJ domain protein, glyoxylase III: target of DNA-binding transcription activator activity, RNA polymerase II-specific, experiment, PMID 19714215
- gdi1 (SPAC22H10.12c), GDP dissociation inhibitor Gdi1: target of DNA-binding transcription activator activity, RNA polymerase II-specific, experiment, PMID 19714215
- pol1 (SPAC3H5.06c), DNA-directed DNA polymerase alpha catalytic subunit POL1: target of DNA-binding transcription activator activity, RNA polymerase II-specific, experiment, PMID 19714215
- SPOM_SPAC513.02 (SPAC513.02), phosphoglycerate mutase/6-phosphofructo-2-kinase family: target of DNA-binding transcription activator activity, RNA polymerase II-specific, experiment, PMID 19714215
- dut1 (SPAC644.05c), deoxyuridine 5'-triphosphate nucleotidohydrolase: target of DNA-binding transcription activator activity, RNA polymerase II-specific, experiment, PMID 19714215
- rad51 (SPAC644.14c), RecA family recombinase RAD51: target of DNA-binding transcription activator activity, RNA polymerase II-specific, experiment, PMID 19714215
- rpp101 (SPAC644.15), ribosomal protein P1: target of DNA-binding transcription activator activity, RNA polymerase II-specific, experiment, PMID 19714215
- mrc1 (SPAC694.06c), claspin: target of DNA-binding transcription activator activity, RNA polymerase II-specific, experiment, PMID 19714215
- bos1 (SPAP14E8.03), SNARE protein Bos1: target of DNA-binding transcription activator activity, RNA polymerase II-specific, experiment, PMID 19714215
- zip3 (SPAP8A3.03), ZIP zinc transporter 1: target of DNA-binding transcription activator activity, RNA polymerase II-specific, experiment, PMID 19714215
- pht1 (SPBC11B10.10c), histone H2A.Z-like protein Pht1: target of DNA-binding transcription activator activity, RNA polymerase II-specific, experiment, PMID 19714215
- meu17 (SPBC14C8.05c), glucan-alpha-1,4-glucosidase: target of DNA-binding transcription activator activity, RNA polymerase II-specific, experiment, PMID 19714215
- arc1 (SPBC14C8.06), ARP2/3 actin-organizing complex WD repeat subunit Sop2: target of DNA-binding transcription activator activity, RNA polymerase II-specific, experiment, PMID 19714215
- dbl3 (SPBC14C8.09c), uncharacterized protein: target of DNA-binding transcription activator activity, RNA polymerase II-specific, experiment, PMID 19714215
- SPOM_SPBC14C8.11C (SPBC14C8.11c), uncharacterized protein: target of DNA-binding transcription activator activity, RNA polymerase II-specific, experiment, PMID 19714215
- rpb8 (SPBC14C8.12), DNA-directed RNA polymerase subunit Rpb8: target of DNA-binding transcription activator activity, RNA polymerase II-specific, experiment, PMID 19714215
- nrm1 (SPBC16A3.07c), protein nrm1: target of DNA-binding transcription activator activity, RNA polymerase II-specific, experiment, PMID 19714215
- yox1 (SPBC21B10.13c), MBF complex corepressor Yox1: target of DNA-binding transcription activator activity, RNA polymerase II-specific, experiment, PMID 19714215; target of DNA-binding transcription activator activity, RNA polymerase II-specific, mutant phenotype, PMID 19714215
- mcm7 (SPBC25D12.03c), DNA replication licensing factor Mcm7: target of DNA-binding transcription activator activity, RNA polymerase II-specific, experiment, PMID 19714215
- mmp2 (SPBC336.13c), endopeptidase catalytic subunit: target of DNA-binding transcription activator activity, RNA polymerase II-specific, experiment, PMID 19714215
- ppk26 (SPBC336.14c), PAN complex subunit Ppk26: target of DNA-binding transcription activator activity, RNA polymerase II-specific, experiment, PMID 19714215
- msi2 (SPBC660.15), cleavage factor complex subunit: target of DNA-binding transcription activator activity, RNA polymerase II-specific, experiment, PMID 19714215
- pfh1 (SPBC887.14c), DNA repair and recombination protein: target of DNA-binding transcription activator activity, RNA polymerase II-specific, experiment, PMID 19714215
- nup186 (SPCC290.03c), nucleoporin Nup186: target of DNA-binding transcription activator activity, RNA polymerase II-specific, experiment, PMID 19714215
- ctp1 (SPCC338.08), CtIP family endonuclease: target of DNA-binding transcription activator activity, RNA polymerase II-specific, experiment, PMID 19714215
- rad21 (SPCC338.17c), mitotic cohesin complex non-SMC subunit Rad21: target of DNA-binding transcription activator activity, RNA polymerase II-specific, experiment, PMID 19714215
- SPOM_SPCC338.18 (SPCC338.18), uncharacterized protein: target of DNA-binding transcription activator activity, RNA polymerase II-specific, experiment, PMID 19714215
- dfp1 (SPCC550.13), Hsk1-Dfp1 kinase complex regulatory subunit Dfp1: target of DNA-binding transcription activator activity, RNA polymerase II-specific, experiment, PMID 19714215
- hta1 (SPCC622.08c), histone H2A alpha: target of DNA-binding transcription activator activity, RNA polymerase II-specific, experiment, PMID 19714215
- htb1 (SPCC622.09), histone H2B Htb1: target of DNA-binding transcription activator activity, RNA polymerase II-specific, experiment, PMID 19714215
- pup3 (SPCC63.12c), proteasome core particle subunit beta 3 Pup3: target of DNA-binding transcription activator activity, RNA polymerase II-specific, experiment, PMID 19714215
- SPOM_SPNCRNA.93 (SPNCRNA.93), ncRNA: target of DNA-binding transcription activator activity, RNA polymerase II-specific, experiment, PMID 19714215

Targets with no stated sign (10):
- meu14 (SPBC1347.03), sporulation specific PIL domain protein Meu14: target of RNA polymerase II cis-regulatory region sequence-specific DNA binding, high-throughput direct assay, PMID 40015273
- ams2 (SPCC290.04), GATA-type transcription factor Ams2: target of RNA polymerase II cis-regulatory region sequence-specific DNA binding, high-throughput direct assay, PMID 40015273
- duc1 (SPCC594.01), protein duc1: target of RNA polymerase II cis-regulatory region sequence-specific DNA binding, high-throughput direct assay, PMID 40015273
- SPOM_SPCTRNASER.13 (SPCTRNASER.13), tRNA-Ser: target of RNA polymerase II cis-regulatory region sequence-specific DNA binding, high-throughput direct assay, PMID 40015273
- SPOM_SPNCRNA.1126 (SPNCRNA.1126), ncRNA: target of RNA polymerase II cis-regulatory region sequence-specific DNA binding, high-throughput direct assay, PMID 40015273
- SPOM_SPNCRNA.1133 (SPNCRNA.1133), ncRNA: target of RNA polymerase II cis-regulatory region sequence-specific DNA binding, high-throughput direct assay, PMID 40015273
- SPOM_SPNCRNA.1495 (SPNCRNA.1495), ncRNA: target of RNA polymerase II cis-regulatory region sequence-specific DNA binding, high-throughput direct assay, PMID 40015273
- SPOM_SPNCRNA.1547 (SPNCRNA.1547), ncRNA: target of RNA polymerase II cis-regulatory region sequence-specific DNA binding, high-throughput direct assay, PMID 40015273
- SPOM_SPNCRNA.1548 (SPNCRNA.1548), ncRNA: target of RNA polymerase II cis-regulatory region sequence-specific DNA binding, high-throughput direct assay, PMID 40015273
- SPOM_SPNCRNA.324 (SPNCRNA.324), ncRNA: target of RNA polymerase II cis-regulatory region sequence-specific DNA binding, high-throughput direct assay, PMID 40015273

Regulator gene: SPBC336.12c, DNA-binding transcription factor, MBF transcription factor complex subunit Cdc10
